A KEGG ortholog group

[Functional classification]
KEGG Orthology (KO) > Brite Hierarchies > Protein families: genetic information processing > Ribosome biogenesis
Ribosome biogenesis > Prokaryotic type > ribosomal protein modification factors

Name of this ortholog: ribosomal protein L11 methyltransferase
KEGG ortholog K02687
Symbol: prmA
EC: 2.1.1.-

[Genes in model organisms]
Escherichia coli K-12 MG1655: prmA
Bacillus subtilis subsp. subtilis 168: prmA
Pseudomonas aeruginosa PAO1: prmA
Synechocystis sp. PCC 6803: prmA

[Cross-references]
COG: COG2264

[References]
Demirci H et al. Multiple-site trimethylation of ribosomal protein L11 by the PrmA methyltransferase. Structure 16:1059-66 (2008) doi:10.1016/j.str.2008.03.016
Cameron DM et al. Thermus thermophilus L11 methyltransferase, PrmA, is dispensable for growth and preferentially modifies free ribosomal protein L11 prior to ribosome assembly. J Bacteriol 186:5819-25 (2004) doi:10.1128/JB.186.17.5819-5825.2004
